# Dopamine
KEGG compound C03758
Also called: 4-(2-Aminoethyl)-1,2-benzenediol; 4-(2-Aminoethyl)benzene-1,2-diol; 3,4-Dihydroxyphenethylamine; 2-(3,4-Dihydroxyphenyl)ethylamine

Properties:
  Formula: C8H11NO2
  Exact mass: 153.0790
  Mol weight: 153.18

Reactions:
  3,4-Dihydroxy-L-phenylalanine <=> Dopamine + CO2 (R02080, EC 4.1.1.25, 4.1.1.28)
  Tyramine + Oxygen + NADH + H+ <=> Dopamine + NAD+ + H2O (R02383, EC 1.14.18.1, 1.14.13.-)
  Dopamine + 2 Ascorbate + Oxygen <=> L-Noradrenaline + 2 Monodehydroascorbate + H2O (R02535, EC 1.14.17.1)
  3,4-Dihydroxyphenylacetaldehyde + Dopamine <=> (S)-Norlaudanosoline + H2O (R04084, EC 3.5.99.14)
  Dopamine + H2O + Oxygen <=> 3,4-Dihydroxyphenylacetaldehyde + Ammonia + Hydrogen peroxide (R04300, EC 1.4.3.21, 1.4.3.4)
  S-Adenosyl-L-methionine + Dopamine <=> S-Adenosyl-L-homocysteine + 3-Methoxytyramine (R04301, EC 2.1.1.6)
  4-Hydroxyphenylacetaldehyde + Dopamine <=> (S)-Norcoclaurine + H2O (R04305, EC 3.5.99.14)
  Dopamine + Secologanin <=> Deacetylipecoside + H2O (R05749, EC 3.5.99.16)
  Dopamine + Secologanin <=> Deacetylisoipecoside + H2O (R05750, EC 3.5.99.15)
  Dopamine <=> Mescaline (R08444)
  R08445 (R08445)
  Dopamine + 4-Hydroxydihydrocinnamaldehyde <=> (S)-Autumnaline (R08447)
  Dopamine <=> Anhalonidine (R08513)
  2 Dopamine + Oxygen <=> 2 Dopamine quinone + 2 H2O (R08832, EC 1.10.3.-)
  Dopamine + Betalamic acid <=> Miraxanthin-V + H2O (R08835)
  Protoemetine + Dopamine <=> 7'-O-Demethylcephaeline + H2O (R11684)
  (R)-Salsolinol + H2O <=> Dopamine + Acetaldehyde (R13309, EC 3.5.99.12)

Pathways:
  Tyrosine metabolism (map00350)
  Isoquinoline alkaloid biosynthesis (map00950)
  Betalain biosynthesis (map00965)
  Biosynthesis of plant secondary metabolites (map01060)
  Biosynthesis of alkaloids derived from shikimate pathway (map01063)
  Metabolic pathways (map01100)
  Biosynthesis of secondary metabolites (map01110)
  cAMP signaling pathway (map04024)
  Neuroactive ligand-receptor interaction (map04080)
  Hormone signaling (map04081)
  Neuroactive ligand signaling (map04082)
  Gap junction (map04540)
  Synaptic vesicle cycle (map04721)
  Dopaminergic synapse (map04728)
  Prolactin signaling pathway (map04917)
  Bile secretion (map04976)
  Parkinson disease (map05012)
  Cocaine addiction (map05030)
  Amphetamine addiction (map05031)
  Morphine addiction (map05032)
  Alcoholism (map05034)

Modules:
  Catecholamine biosynthesis, tyrosine => dopamine => noradrenaline => adrenaline (M00042)
  Reticuline biosynthesis, dopamine + 4HPAA => (S)-reticuline (M00943)

Networks:
  Dopamine and serotonin metabolism (nt06028)
  Human cytomegalovirus (HCMV) (nt06167)
  Parkinson disease (nt06463)
  Neuroactive ligand signaling (nt06544)

Classification:
  Compounds with biological roles > Peptides > Amines > Biogenic amines
  Compounds with biological roles > Hormones and transmitters > Other hormones > Dopamine
  Compounds with biological roles > Hormones and transmitters > Neurotransmitters > Biogenic amines
  Phytochemical compounds > Alkaloids > Alkaloids derived from tyrosine > Tyramine derivatives
  Prodrugs [br08324.html]

Comment:
  Same as: D07870

Cross-references:
  CAS: 51-61-6
  PubChem: 6517
  KNApSAcK: C00001408
  PDB-CCD: LDP[PDBj]
  NIKKAJI: J4.120C
